Equation: alpha-humulene + reduced [NADPH--hemoprotein reductase] + O2 = 10-hydroxy-alpha-humulene + oxidized [NADPH--hemoprotein reductase] + H2O + H(+)
Participants:
- alpha-humulene [(1E,4E,8E)-α-humulene]: CHEBI:5768; formula C15H24, charge 0; SMILES C/C1=C\CC/C(C)=C/CC(C)(C)/C=C/C1
- reduced [NADPH--hemoprotein reductase]: GENERIC:11964; reactive part FMNH2 (CHEBI:57618)
- O2 [dioxygen]: CHEBI:15379; formula O2, charge 0; SMILES O=O
- 10-hydroxy-alpha-humulene [8-hydroxy-α-humulene]: CHEBI:63893; formula C15H24O, charge 0; SMILES C/C1=C\CC(C)(C)/C=C/C(O)/C(C)=C/CC1
- oxidized [NADPH--hemoprotein reductase]: GENERIC:11965; reactive part FMN (CHEBI:58210)
- H2O [water]: CHEBI:15377; formula H2O, charge 0; SMILES O
- H(+) [hydron]: CHEBI:15378; formula H, charge 1; SMILES [H+]
Reaction SMILES (left to right): C/C1=C\CC/C(C)=C/CC(C)(C)/C=C/C1.CC1=C(C)C=C2C(=C1)NC1=C(NC(=O)NC1=O)N2C[C@H](O)[C@H](O)[C@H](O)COP(=O)([O-])[O-].O=O>>C/C1=C\CC(C)(C)/C=C/C(O)/C(C)=C/CC1.CC1=C(C)C=C2C(=C1)/N=C1/C(=O)[N-]C(=O)N=C1N2C[C@H](O)[C@H](O)[C@H](O)COP(=O)([O-])[O-].[H]O[H].[H+]
Status: approved, chemically balanced.

Enzymes curated in Swiss-Prot (1 proteins, 1 organisms):
- Zingiber zerumbet (Shampoo ginger) (Amomum zerumbet): CYP71BA1 (E3W9C4; experimental; PMID:20730551)

Literature: PMID:18273640, PMID:20730551

Enzyme classification: EC 1.14.14.113, alpha-humulene 10-hydroxylase
Gene Ontology function: GO:0102068 alpha-humulene 10-hydroxylase activity
Cross-references: MetaCyc RXN-10628; KEGG R09934
Rhea entry RHEA:32491.
